Subunit: KRT86
Organism: Homo sapiens

Complexes listed under this subunit:
Keratin-36 - Keratin-86 dimer complex: KRT86, KRT36 [ComplexPortal; PMID 14755292, 32296183, 26181054]